RbkR regulon
Sulfolobus tokodaii str. 7, RegPrecise 3

Biological process: Riboflavin biosynthesis
Effector: Flavin mononucleotide
Regulator family: [Other]
Regulator locus tag: ST1280
Regulog: RbkR - Sulfolobales
Regulator type: Transcription factor
Size: 5 genes in 2 operons
Method: comparative genomics reconstruction; positions are relative to the first gene's start codon

Regulated operons:
Operon ribT
  Sites: ATGAGTAATTAATATT at -120 (score 4.7); TCGAGTATTTACTTAT at -19 (score 4.3)
  ribT (ST0691): Predicted riboflavin transporter ribT
Operon ribB-ribE-ribH-arfA
  Site: ATTAGTACATACGCTT at -43 (score 4.9)
  ribB (ST0392): 3,4-dihydroxy-2-butanone 4-phosphate synthase
  ribE (ST0393): Riboflavin synthase archaeal (EC 2.5.1.9)
  ribH (ST0394): 6,7-dimethyl-8-ribityllumazine synthase (EC 2.5.1.9)
  arfA (ST0395): GTP cyclohydrolase III (EC 3.5.4.29)
